CFC1: pathway-derived functional interactions
Reactome functional interaction network. Organism: Homo sapiens.

- CFC1 acts on [catalysis] SMAD2, SMAD3.
- CFC1 is functionally linked, without direction, to [same complex, shared input] GDF1, NODAL.
- CFC1 is functionally linked, without direction, to [same complex] ACVR1B, ACVR1C, ACVR2A, ACVR2B.
- CFC1 is inhibited by (-) [inhibition, same complex, shared input] LEFTY1, LEFTY2.
- CFC1 is inhibited by (-) [inhibition] CER1.